# GRK1

Organism: Bos taurus
Source: iPTMnet
Note: the organism is that of the substrates

Substrates (phosphorylation sites) (1):
- GRK1 (G protein-coupled receptor kinase 1): S21 (UniProt); S488 (UniProt); T489 (UniProt); PMID 1527025
